Pathway: (R)-pantothenate biosynthesis
Organism: Bordetella bronchiseptica (strain ATCC BAA-588 / NCTC 13252 / RB50) (Alcaligenes bronchisepticus)

Class: Cofactor biosynthesis

Sub-pathway: (R)-pantoate from 3-methyl-2-oxobutanoate
Step 1 of 2: 3-methyl-2-oxobutanoate hydroxymethyltransferase, gene panB (BB4565), UniProt Q7WER7, EC 2.1.2.11
  (6R)-5,10-methylene-5,6,7,8-tetrahydrofolate + 3-methyl-2-oxobutanoate + H2O = 2-dehydropantoate + (6S)-5,6,7,8-tetrahydrofolate [RHEA:11824]
  Cofactors: Mg(2+)
  Location: Cytoplasm
  Function: Catalyzes the reversible reaction in which hydroxymethyl group from 5,10-methylenetetrahydrofolate is transferred onto alpha-ketoisovalerate to form ketopantoate.
  Evidence for the pathway: by sequence model

Sub-pathway: beta-alanine from L-aspartate
Step 1 of 1: Aspartate 1-decarboxylase, gene panD (BB3211), UniProt Q7WHJ6, EC 4.1.1.11
  L-aspartate + H(+) = beta-alanine + CO2 [RHEA:19497]
  Cofactors: pyruvate
  Location: Cytoplasm
  Evidence for the pathway: by sequence model

Sub-pathway: (R)-pantothenate from (R)-pantoate and beta-alanine
Step 1 of 1: Pantothenate synthetase, gene panC (BB4438), UniProt Q7WF42, EC 6.3.2.1
  (R)-pantoate + beta-alanine + ATP = (R)-pantothenate + AMP + diphosphate + H(+) [RHEA:10912]
  Location: Cytoplasm
  Function: Catalyzes the condensation of pantoate with beta-alanine in an ATP-dependent reaction via a pantoyl-adenylate intermediate.
  Evidence for the pathway: by sequence model
